ACIN1 (apoptotic chromatin condensation inducer 1)
Signalling relations curated in SPIKE. Organism: Homo sapiens.

Upstream: CASP3 activates (+) ACIN1 by proteolytic processing [Sahara 1999, PMID 10490026]
Upstream: ATR regulates (effect not stated) ACIN1 by phosphorylation. Stokes et al (Comb Lab) [Stokes 2007, PMID 18077418]
Upstream: ATM regulates (effect not stated) ACIN1 by phosphorylation. Shelly [Matsuoka 2007, PMID 17525332]
Downstream: ACIN1 activates (+) chromatin condensation by transcription regulation [Sahara 1999, PMID 10490026]
Interacts with: MED19 (Y2H) [PMID 17145710]; KLHL26 (Y2H) [PMID 16169070]; PAFAH1B2 (IP) [PMID 16169070]; BTBD10 (Y2H) [PMID 16169070, 17145710]; YWHAG (Y2H) [PMID 15324660, 17145710]; YWHAB (Y2H) [PMID 15324660, 17145710]; SF3A2 [PMID 17332742]; AKR1C3 (IP) [PMID 16169070]; ABCF3 (IP) [PMID 16169070]